Organism: Histophilus somni (strain 2336) (Haemophilus somnus)

Member: Cysteine desulfurase IscS, gene iscS (HSM_0154), UniProt B0UVL5, EC 2.8.1.7
  (sulfur carrier)-H + L-cysteine = (sulfur carrier)-SH + L-alanine [RHEA:43892]
  Cofactors: pyridoxal 5'-phosphate
  Location: Cytoplasm
  Function: Master enzyme that delivers sulfur to a number of partners involved in Fe-S cluster assembly, tRNA modification or cofactor biosynthesis. Catalyzes the removal of elemental sulfur atoms from cysteine to produce alanine. Functions as a sulfur delivery protein for Fe-S cluster synthesis onto IscU, an Fe-S scaffold assembly protein, as well as other S acceptor proteins.
  Evidence for the pathway: by sequence model

Pathway: iron-sulfur cluster biosynthesis (cofactor biosynthesis) in Histophilus somni (strain 2336) (Haemophilus somnus).
